Reaction: H2O + Oxidized thioredoxin + Deoxynucleoside triphosphate <-> Reduced thioredoxin + NTP (SABIO-RK)